Caption: Overview of SARS-CoV-2 entry, infection and endothelial inflammation and cell death. As is well established, oral nasopharyngeal entry of SARS-CoV-2 is followed by its binding to the alveolar epithelium. The infected pneumocytes secrete cytokine and chemokines, which attract neutrophils to the alveolar space, leading to a possible breach of the alveolar wall. Meanwhile, endothelial cells overexpress NLRP3 as we observed in the autopsies (either by infection, or via increased amounts of chemokines and cytokines). The NLRP3 pathway drives endothelial pyroptosis. The leads to breakdown of the endothelial-alveolar barrier and causes interstitial and alveolar space flooding. Endothelial cell death and debris activates coagulation cascades that promotes thrombi formation.
Paper: Vascular Inflammation in Lungs of Patients with Fatal Coronavirus Disease 2019 (COVID-19): Possible Role for the NLRP3 Inflammasome. Oindrila Paul, et al. Res Sq. 2021 Sep 1:rs.3.rs-842167. PMC8423225, F4
Pathway figure: Vascular Inflammation in Lungs of Patients with Fatal Coronavirus Disease 2019 (COVID-19): Possible Role for the NLRP3 Inflammasome
